# MGAT5B
Type: protein
Organism: Homo sapiens
Identifier: Q3V5L5
Protein name: Alpha-1,6-mannosylglycoprotein 6-beta-N-acetylglucosaminyltransferase B

Curated causal relations that act on it:
- CTCF (Transcriptional repressor CTCF) increases the expression of MGAT5B by transcriptional regulation (indirect).
  Evidence (PMID 21771782; Mus musculus, Neuro-2a cell): By EMSA and ChIP analyses we identified two regulatory proteins, NeuroD1 and CTCF that bind to and activate the GnT-IX promoter. We also revealed that GnT-IX expression was suppressed in CTCF- and NeuroD1-depleted cells, indicating that a NeuroD1- and CTCF-dependent epigenetic mechanism governs brain-specific GnT-IX expression.
- NEUROD1 (Neurogenic differentiation factor 1) increases the expression of MGAT5B by transcriptional regulation (indirect).
  Evidence (PMID 21771782; Mus musculus, Neuro-2a cell): By EMSA and ChIP analyses we identified two regulatory proteins, NeuroD1 and CTCF that bind to and activate the GnT-IX promoter. We also revealed that GnT-IX expression was suppressed in CTCF- and NeuroD1-depleted cells, indicating that a NeuroD1- and CTCF-dependent epigenetic mechanism governs brain-specific GnT-IX expression.